Methionine aminopeptidase 1 (gene METAP1, UniProt P53582, HMDBP08233, locus 4q23); also called MAP 1, MetAP 1, Peptidase M 1

Organism: Homo sapiens
EC: 3.4.11.18
Location: Cytoplasmic
General function: Involved in aminopeptidase activity
Specific function: Removes the amino-terminal methionine from nascent proteins. Required for normal progression through the cell cycle
Domains: Peptidase_M24 (PF00557)

Associated metabolites:
Cobalt; Sodium; Nitroxoline (PMID 21088277); Ovalicin (PMID 10592235)

Gene Ontology:
Function: aminopeptidase activity; exopeptidase activity; metalloexopeptidase activity; metallopeptidase activity; peptidase activity, acting on l-amino acid peptides; peptidase activity; catalytic activity; hydrolase activity
Process: macromolecule metabolic process; protein metabolic process; proteolysis; metabolic process; cellular process

References:
PMID 14702039, PMID 15489334, PMID 15592455, PMID 19413330, PMID 7788527, PMID 16274222, PMID 16724298, PMID 17114291, PMID 16823043